FL cytokine receptor (gene FLT3, UniProt P36888, HMDBP01189, locus 13q12); also called CD135 antigen, FLT-3, Fms-like tyrosine kinase 3, STK-1, Stem cell tyrosine kinase 1, Tyrosine-protein kinase receptor FLT3

Organism: Homo sapiens
Type: enzyme
EC: 2.7.10.1
Location: Membrane; Single-pass type I membrane protein
General function: Involved in protein kinase activity
Specific function: Receptor for the FL cytokine. Has a tyrosine-protein kinase activity
Domains: Pkinase_Tyr (PF07714), ig (PF00047)

Associated metabolites
Adenosine triphosphate; ADP; Sorafenib (PMID 17205056, 17229632); Sunitinib (PMID 12531805, 14654525, 14753710, 15180525, 15304385, 11752352)

Gene Ontology
Component: membrane; membrane part; cell part; intrinsic to membrane; integral to membrane
Function: protein kinase activity; protein tyrosine kinase activity; transmembrane receptor protein tyrosine kinase activity; adenyl nucleotide binding; binding; catalytic activity; transferase activity; transferase activity, transferring phosphorus-containing groups; kinase activity; nucleoside binding; purine nucleoside binding; adenyl ribonucleotide binding; atp binding; protein binding
Process: metabolic process; phosphorus metabolic process; enzyme linked receptor protein signaling pathway; transmembrane receptor protein tyrosine kinase signaling pathway; phosphate metabolic process; protein amino acid phosphorylation; cellular metabolic process; phosphorylation; cell surface receptor linked signaling pathway; signaling pathway; signaling

References
PMID 15489334, PMID 19369195, PMID 18987736, PMID 17344846, PMID 7507245, PMID 8394751, PMID 2004790